Paradoxical functions of long noncoding RNAs in hepatocellular carcinoma: Implications in therapeutic opportunities and precision medicine
The paradoxical functions of long noncoding RNAs in hepatocellular carcinoma: Implications in therapeutic opportunities and precision medicine. Duguang Li, et al. Genes Dis. 2022 Mar;9(2):358-369. PMC8843871, F3

Post-translational regulation of lncRNAs in HCC. (A) LncRNAs interact with proteins and enhance their stability by preventing the degradation of ubiquitin proteasome system. (B) LncRNA could induce proteins degradation via the ubiquitin-proteasome pathway. (C) LncRNA could modify protein complex assembly to exert various biological function. (D) LncRNA promotes phosphorization of target proteins by preventing dephosphorization of phosphatase. (E) LncRNA binds to target protein and inhibits its nuclear export. NOP2, nucleolar protein 2; PRMT5, protein arginine methyltransferase 5; PRC2, polycomb repressive complex 2; ANXA2, Annexin A2; GSK-3β, glycogen synthase kinase 3β; PPP2R2A, protein phosphatase 2 regulatory subunit Balpha; eIF4B, eukaryotic translation initiation factor 4B; CUL4A, cullin 4A.

Candidate Homo sapiens genes, from OCR of the figure and alias matching: CUL4A, UC.134, CTNNB1, EIF4B, LINC01138, PVT1, PPP2R2A, HOTAIR, PRMT5, NOP2, ANXA2
